AMP biosynthesis via salvage pathway in Aeromonas hydrophila subsp. hydrophila (strain ATCC 7966 / DSM 30187 / BCRC 13018 / CCUG 14551 / JCM 1027 / KCTC 2358 / NCIMB 9240 / NCTC 8049)

Class: Purine metabolism

Sub-pathway: AMP from ADP
Step 1 of 1: Adenylate kinase, gene adk (AHA_2489), UniProt A0KL52, EC 2.7.4.3
  AMP + ATP = 2 ADP [RHEA:12973]
  Location: Cytoplasm
  Function: Catalyzes the reversible transfer of the terminal phosphate group between ATP and AMP. Plays an important role in cellular energy homeostasis and in adenine nucleotide metabolism.
  Evidence for the pathway: by sequence model

Sub-pathway: AMP from adenine
Step 1 of 1: Adenine phosphoribosyltransferase, gene apt (AHA_2210), UniProt A0KKD3, EC 2.4.2.7
  AMP + diphosphate = 5-phospho-alpha-D-ribose 1-diphosphate + adenine [RHEA:16609]
  Location: Cytoplasm
  Evidence for the pathway: by sequence model
